Organism: Mus musculus

Receptors in cell-cell communication lists:
1. Itga2 (Integrin alpha-2): listed by ConnectomeDB2025, LIANA mouse consensus, OmniPath ligrecextra; inferred from the human pair; PMID 11359774, 11359786
2. Cd44 (CD44 antigen): listed by Baccin 2020, LIANA mouse consensus; ecm ligand; curators' verdict: not expressed; PMID 11381077
3. A2APM2: listed by OmniPath ligrecextra; PMID 11381077
4. Lrp1 (Prolow-density lipoprotein receptor-related protein 1): listed by ConnectomeDB2025; inferred from the human pair; PMID 32694578, 32702237

Ligand: Mmp1a
Protein name: Interstitial collagenase A